Organism: Klebsiella variicola (strain 342) (Klebsiella pneumoniae)

Member: S-adenosylmethionine:tRNA ribosyltransferase-isomerase, gene queA (KPK_4328), UniProt B5Y0Y7, EC 2.4.99.17
  7-aminomethyl-7-carbaguanosine(34) in tRNA + S-adenosyl-L-methionine = epoxyqueuosine(34) in tRNA + adenine + L-methionine + 2 H(+) [RHEA:32155]
  Location: Cytoplasm
  Evidence for the pathway: by sequence model
Member: NADPH-dependent 7-cyano-7-deazaguanine reductase, gene queF (KPK_0985), UniProt B5XV05, EC 1.7.1.13
  7-aminomethyl-7-carbaguanine + 2 NADP(+) = 7-cyano-7-carbaguanine + 2 NADPH + 3 H(+) [RHEA:13409]
  Location: Cytoplasm
  Evidence for the pathway: by sequence model
Member: Queuine tRNA-ribosyltransferase, gene tgt (KPK_4327), UniProt B5Y0Y6, EC 2.4.2.29
  7-aminomethyl-7-carbaguanine + guanosine(34) in tRNA = 7-aminomethyl-7-carbaguanosine(34) in tRNA + guanine [RHEA:24104]
  Cofactors: Zn(2+)
  Function: Catalyzes the base-exchange of a guanine (G) residue with the queuine precursor 7-aminomethyl-7-deazaguanine (PreQ1) at position 34 (anticodon wobble position) in tRNAs with GU(N) anticodons (tRNA-Asp, -Asn, -His and -Tyr). Catalysis occurs through a double-displacement mechanism. The nucleophile active site attacks the C1' of nucleotide 34 to detach the guanine base from the RNA, forming a covalent enzyme-RNA intermediate. The proton acceptor active site deprotonates the incoming PreQ1, allowing a nucleophilic attack on the C1' of the ribose to form the product. After dissociation, two additional enzymatic reactions on the tRNA convert PreQ1 to queuine (Q), resulting in the hypermodified nucleoside queuosine (7-(((4,5-cis-dihydroxy-2-cyclopenten-1-yl)amino)methyl)-7-deazaguanosine).
  Evidence for the pathway: by sequence model

Pathway: tRNA-queuosine biosynthesis (trna modification) in Klebsiella variicola (strain 342) (Klebsiella pneumoniae).
